ATP:sphingosine 1-phosphotransferase
KEGG reaction R01926
Also called: sphingosine kinase

[Equation]
Sphingosine + ATP <=> Sphingosine 1-phosphate + ADP

[Compounds]
* ATP (C00002, C10H16N5O13P3)
* ADP (C00008, C10H15N5O10P2)
* Sphingosine (C00319, C18H37NO2)
* Sphingosine 1-phosphate (C06124, C18H38NO5P)

[Substrate-product pairs]
* ATP / ADP (RC00002)
* Sphingosine / Sphingosine 1-phosphate (RC00017)

[Pathways]
* Sphingolipid metabolism (map00600)
* Metabolic pathways (map01100)

[Modules]
* Sphingosine degradation (M00100)

[Enzymes]
* sphingosine kinase (EC 2.7.1.91)

[Orthologs]
* sphingosine kinase (SPHK, K04718): human SPHK2, SPHK1; budding yeast LCB5, LCB4; Arabidopsis SPHK2, SPHK1

[Cross-references]
* RHEA: 35850
